alpha-Factor (cpd12902) in ModelSEED biochemistry

Synonyms: Saccharomyces cerevisiae mating pheromon alpha factor; alpha factor; an alpha factor

KEGG C06766; MetaCyc Alpha-factor, CPD-10691

Formed in:
- H2O [inside] + ATP [inside] + alpha-Factor [inside] => ADP [inside] + Phosphate [inside] + H+ [inside] + alpha-Factor [outside] (rxn18907, EC 3.6.3.48, 7.4.2.g)
Consumed in:
- H2O + alpha-Factor <=> 2 Peptides (rxn18135, EC 3.4.23.35)
- H2O + alpha-Factor <=> 2 Peptides-holder (rxn45890, EC 3.4.23.35)